MNXR122126: heme d biosynthesis

Reaction: heme b + H2O2 = cis heme d
Mass and charge balanced.
Compounds:
- heme b (MNXM147478; metacycM:Heme-b), C34H30FeN4O4, charge 0, SMILES C=CC1=C(C)C2=CC3=C(C=C)C(C)=C4C=C5C(C)=C(CCC(=O)[O-])C6=[N+]5[Fe]5(N7C(=CC1=[N+]25)C(C)=C(CCC(=O)[O-])C7=C6)N43
- H2O2 (MNXM732620; chebi:16240), H2O2, charge 0, SMILES [H]OO[H]
- cis heme d (MNXM738218; metacycM:CPD-23429), C34H32FeN4O6, charge 0, SMILES C=CC1=C(C)C2=CC3=[N+]4C(=CC5=C(CCC(=O)[O-])C(C)=C6C=C7C(C=C)=C(C)C8=[N+]7[Fe]4(N2C1=C8)N65)[C@](O)(CCC(=O)[O-])[C@@]3(C)O

The same reaction in each source database:
- MetaCyc RXN-8073 (heme d biosynthesis): heme b + hydrogen peroxide => heme d
- ModelSEED rxn44695 (heme d biosynthesis): H2O2 + Heme-b = Heme D
